1,3-dihydro-1-(1-((4-(6-phenyl-1H-imidazo(4,5-g)quinoxalin-7-yl)phenyl)methyl)-4-piperidinyl)-2H-benzimidazol-2-one
Homo sapiens, Comparative Toxicogenomics Database, MeSH C532657

Interactions in context:
- 1,3-dihydro-1-(1-((4-(6-phenyl-1H-imidazo(4,5-g)quinoxalin-7-yl)phenyl)methyl)-4-piperidinyl)-2H-benzimidazol-2-one inhibits the reaction [polyhexamethyleneguanidine results in increased expression of ACTA2 protein] (PMID 31348943)
- 1,3-dihydro-1-(1-((4-(6-phenyl-1H-imidazo(4,5-g)quinoxalin-7-yl)phenyl)methyl)-4-piperidinyl)-2H-benzimidazol-2-one promotes the reaction [N-(N-(3,5-difluorophenacetyl)alanyl)phenylglycine tert-butyl ester inhibits the reaction [polyhexamethyleneguanidine results in increased expression of ACTA2 protein]] (PMID 31348943)
- N-(N-(3,5-difluorophenacetyl)alanyl)phenylglycine tert-butyl ester promotes the reaction [1,3-dihydro-1-(1-((4-(6-phenyl-1H-imidazo(4,5-g)quinoxalin-7-yl)phenyl)methyl)-4-piperidinyl)-2H-benzimidazol-2-one inhibits the reaction [polyhexamethyleneguanidine results in increased expression of ACTA2 protein]] (PMID 31348943)
- 1,3-dihydro-1-(1-((4-(6-phenyl-1H-imidazo(4,5-g)quinoxalin-7-yl)phenyl)methyl)-4-piperidinyl)-2H-benzimidazol-2-one results in decreased susceptibility to [Tetrachlorodibenzodioxin affects the localization of AHR protein] (PMID 20832391)
- 1,3-dihydro-1-(1-((4-(6-phenyl-1H-imidazo(4,5-g)quinoxalin-7-yl)phenyl)methyl)-4-piperidinyl)-2H-benzimidazol-2-one inhibits the reaction [Bibenzyls inhibits the reaction [Rotenone results in decreased phosphorylation of AKT1 protein]] (PMID 28245986)
- 1,3-dihydro-1-(1-((4-(6-phenyl-1H-imidazo(4,5-g)quinoxalin-7-yl)phenyl)methyl)-4-piperidinyl)-2H-benzimidazol-2-one inhibits the reaction [polyhexamethyleneguanidine results in increased phosphorylation of AKT1 protein] (PMID 31348943)
- 1,3-dihydro-1-(1-((4-(6-phenyl-1H-imidazo(4,5-g)quinoxalin-7-yl)phenyl)methyl)-4-piperidinyl)-2H-benzimidazol-2-one promotes the reaction [N-(N-(3,5-difluorophenacetyl)alanyl)phenylglycine tert-butyl ester inhibits the reaction [polyhexamethyleneguanidine results in increased phosphorylation of AKT1 protein]] (PMID 31348943)
- 1,3-dihydro-1-(1-((4-(6-phenyl-1H-imidazo(4,5-g)quinoxalin-7-yl)phenyl)methyl)-4-piperidinyl)-2H-benzimidazol-2-one inhibits the reaction [dimethoxon results in increased expression of CCND1 protein] (PMID 31574243)
- 1,3-dihydro-1-(1-((4-(6-phenyl-1H-imidazo(4,5-g)quinoxalin-7-yl)phenyl)methyl)-4-piperidinyl)-2H-benzimidazol-2-one analog inhibits the reaction [Asbestos, Serpentine results in decreased expression of CDH1 protein] (PMID 26685284)
- [N-(N-(3,5-difluorophenacetyl)alanyl)phenylglycine tert-butyl ester co-treated with 1,3-dihydro-1-(1-((4-(6-phenyl-1H-imidazo(4,5-g)quinoxalin-7-yl)phenyl)methyl)-4-piperidinyl)-2H-benzimidazol-2-one] inhibits the reaction [polyhexamethyleneguanidine results in decreased expression of CDH1 protein] (PMID 31348943)
- 1,3-dihydro-1-(1-((4-(6-phenyl-1H-imidazo(4,5-g)quinoxalin-7-yl)phenyl)methyl)-4-piperidinyl)-2H-benzimidazol-2-one inhibits the reaction [Dieldrin results in increased expression of FOS mRNA] (PMID 31068361)
- 1,3-dihydro-1-(1-((4-(6-phenyl-1H-imidazo(4,5-g)quinoxalin-7-yl)phenyl)methyl)-4-piperidinyl)-2H-benzimidazol-2-one analog inhibits the reaction [Asbestos, Serpentine results in increased phosphorylation of GSK3B protein] (PMID 26685284)
- 1,3-dihydro-1-(1-((4-(6-phenyl-1H-imidazo(4,5-g)quinoxalin-7-yl)phenyl)methyl)-4-piperidinyl)-2H-benzimidazol-2-one inhibits the reaction [Bibenzyls inhibits the reaction [Rotenone results in decreased phosphorylation of GSK3B protein]] (PMID 28245986)
- 1,3-dihydro-1-(1-((4-(6-phenyl-1H-imidazo(4,5-g)quinoxalin-7-yl)phenyl)methyl)-4-piperidinyl)-2H-benzimidazol-2-one inhibits the reaction [dimethoxon results in increased phosphorylation of GSK3B protein] (PMID 31574243)
- 1,3-dihydro-1-(1-((4-(6-phenyl-1H-imidazo(4,5-g)quinoxalin-7-yl)phenyl)methyl)-4-piperidinyl)-2H-benzimidazol-2-one affects the reaction [Bibenzyls promotes the reaction [Rotenone affects the localization of NFE2L2 protein]] (PMID 28245986)
- 1,3-dihydro-1-(1-((4-(6-phenyl-1H-imidazo(4,5-g)quinoxalin-7-yl)phenyl)methyl)-4-piperidinyl)-2H-benzimidazol-2-one inhibits the reaction [Pyocyanine affects the localization of NFE2L2 protein] (PMID 24015256)
- 1,3-dihydro-1-(1-((4-(6-phenyl-1H-imidazo(4,5-g)quinoxalin-7-yl)phenyl)methyl)-4-piperidinyl)-2H-benzimidazol-2-one inhibits the reaction [polyhexamethyleneguanidine results in increased cleavage of NOTCH1 protein] (PMID 31348943)
- N-(N-(3,5-difluorophenacetyl)alanyl)phenylglycine tert-butyl ester promotes the reaction [1,3-dihydro-1-(1-((4-(6-phenyl-1H-imidazo(4,5-g)quinoxalin-7-yl)phenyl)methyl)-4-piperidinyl)-2H-benzimidazol-2-one inhibits the reaction [polyhexamethyleneguanidine results in increased cleavage of NOTCH1 protein]] (PMID 31348943)
- 1,3-dihydro-1-(1-((4-(6-phenyl-1H-imidazo(4,5-g)quinoxalin-7-yl)phenyl)methyl)-4-piperidinyl)-2H-benzimidazol-2-one analog inhibits the reaction [Asbestos, Serpentine affects the localization of SNAI1 protein] (PMID 26685284)
- 1,3-dihydro-1-(1-((4-(6-phenyl-1H-imidazo(4,5-g)quinoxalin-7-yl)phenyl)methyl)-4-piperidinyl)-2H-benzimidazol-2-one inhibits the reaction [Dieldrin results in increased expression of TNF mRNA] (PMID 31068361)

Effects on cell and tissue processes:
- 1,3-dihydro-1-(1-((4-(6-phenyl-1H-imidazo(4,5-g)quinoxalin-7-yl)phenyl)methyl)-4-piperidinyl)-2H-benzimidazol-2-one inhibits the reaction [dimethoxon results in increased activation of protein kinase B activity], in Pharynx, Epithelium, Cell Line, Tumor (PMID 31574243)
- 1,3-dihydro-1-(1-((4-(6-phenyl-1H-imidazo(4,5-g)quinoxalin-7-yl)phenyl)methyl)-4-piperidinyl)-2H-benzimidazol-2-one results in decreased activation of protein kinase B activity, in Pharynx, Epithelium, Cell Line, Tumor (PMID 31574243)
- 1,3-dihydro-1-(1-((4-(6-phenyl-1H-imidazo(4,5-g)quinoxalin-7-yl)phenyl)methyl)-4-piperidinyl)-2H-benzimidazol-2-one results in increased apoptotic process, in Mammary Glands, Human, Cell Line, Tumor (PMID 19923913)
- 1,3-dihydro-1-(1-((4-(6-phenyl-1H-imidazo(4,5-g)quinoxalin-7-yl)phenyl)methyl)-4-piperidinyl)-2H-benzimidazol-2-one results in decreased cell population proliferation, in Blood, Cell Line, Tumor (PMID 24930440)
- 1,3-dihydro-1-(1-((4-(6-phenyl-1H-imidazo(4,5-g)quinoxalin-7-yl)phenyl)methyl)-4-piperidinyl)-2H-benzimidazol-2-one results in decreased cell population proliferation, in Jurkat Cells (PMID 24930440)
- 1,3-dihydro-1-(1-((4-(6-phenyl-1H-imidazo(4,5-g)quinoxalin-7-yl)phenyl)methyl)-4-piperidinyl)-2H-benzimidazol-2-one results in decreased cellular metabolic process, in Epithelium, Cell Line, Tumor (PMID 28960945)
- 1,3-dihydro-1-(1-((4-(6-phenyl-1H-imidazo(4,5-g)quinoxalin-7-yl)phenyl)methyl)-4-piperidinyl)-2H-benzimidazol-2-one inhibits the reaction [dimethoxon results in increased positive regulation of cell population proliferation], in Pharynx, Epithelium, Cell Line, Tumor (PMID 31574243)
- 1,3-dihydro-1-(1-((4-(6-phenyl-1H-imidazo(4,5-g)quinoxalin-7-yl)phenyl)methyl)-4-piperidinyl)-2H-benzimidazol-2-one inhibits the reaction [dimethoxon results in increased positive regulation of G1/S transition of mitotic cell cycle], in Pharynx, Epithelium, Cell Line, Tumor (PMID 31574243)
